An enzyme

[Reaction]
* isopiperitenone = piperitenone

[Reactions in KEGG]
* Isopiperitenone <=> Piperitenone (R03782)

[Substrates]
* isopiperitenone

[Products]
* piperitenone

Name of this enzyme: isopiperitenone Delta-isomerase
EC 5.3.3.11
Class: Isomerases > Intramolecular oxidoreductases > Transposing C=C bonds
Systematic name: isopiperitenone Delta8-Delta4-isomerase

[Comment]
* Involved in the biosynthesis of menthol and related monoterpenes in peppermint (Mentha piperita) leaves.

[History]
* EC 5.3.3.11 created 1989

[References]
* Kjonaas RB et al. Metabolism of monoterpenes: oxidation of isopiperitenol to isopiperitenone, and subsequent isomerization to piperitenone by soluble enzyme preparations from peppermint (Mentha piperita) leaves. Arch Biochem Biophys 238:49-60 (1985) PMID:3885858
